# alpha-1,3-glucan synthase
EC 2.4.1.183
Class: Transferases > Glycosyltransferases > Hexosyltransferases
Systematic name: UDP-glucose:alpha-D-(1->3)-glucan 3-alpha-D-glucosyltransferase
Also called: uridine diphosphoglucose-1,3-alpha-glucan glucosyltransferase; 1,3-alpha-D-glucan synthase; UDP-glucose:alpha-D-(1-3)-glucan 3-alpha-D-glucosyltransferase

Reaction:
  UDP-glucose + [alpha-D-glucosyl-(1->3)]n = UDP + [alpha-D-glucosyl-(1->3)]n+1

Reactions in KEGG:
  1,3-alpha-D-Glucan(n) + UDP-D-glucose <=> 1,3-alpha-D-Glucan(n+1) + UDP (R06045)
  UDP-glucose + 1,3-alpha-D-Glucan <=> UDP + 1,3-alpha-D-Glucan (R03996)

Substrates:
  UDP-glucose; [alpha-D-glucosyl-(1,3)]n

Products:
  UDP; [alpha-D-glucosyl-(1,3)]n+1

Comment:
  A glucan primer is needed to begin the reaction, which brings about elongation of the glucan chains.

Orthologs:
  alpha-1,3-glucan synthase (K00749)

History:
  EC 2.4.1.183 created 1990

References:
  Andoh M et al. [Extension of the length of glucan chain by 1,3-alpha-D-glucansynthase from Streptococcus mutans serotype.]. Koku Eisei Gakkai Zasshi 37:516-517 (1987)
